Type: protein
Organism: Homo sapiens

Curated causal relations that act on it:
HHIP (Hedgehog-interacting protein) down-regulates the activity of [this protein] by binding.
  Evidence (PMID 10050855; Mus musculus): Hip encodes a membrane glycoprotein that binds to all three mammalian hedgehog proteins with an affinity comparable to that of ptc-1. our findings support a model in which hip attenuates hedgehog signalling as a result of binding to hedgehog proteins: a negative regulatory feedback loop established in this way could thus modulate the responses to any hedgehog signal.

Regulated entity: IHH
Identifier: Q14623
Protein name: Indian hedgehog protein